Candidate Mus musculus genes, from OCR of the figure and alias matching: gs, Gs, ac

Caption: Neuroprotective pathway hypothesized using the canonical targets of compounds that showed synergistic activity (see text for description).
Paper: Connecting Neuronal Cell Protective Pathways and Drug Combinations in a Huntington’s Disease Model through the Application of Quantitative Systems Pharmacology. Fen Pei, et al. Sci Rep. 2017;7:17803. PMC5736652, F5
Pathway figure: Neuroprotective pathway hypothesized using the canonical targets of compounds that showed synergistic activity (see text for description)
